Organism: Homo sapiens
Modification: phosphorylation

Substrates and sites (the sources may list a subunit or partner of the modifying enzyme):
BAD: Ser75 [SIGNOR; PMID 10195903]; Ser99 [SIGNOR; PMID 10195903]
DNM1L: Ser637 [SIGNOR; PMID 18838687]
DNM2: Ser764 [SIGNOR; PMID 20496096]
FLNA: Ser2152 [SIGNOR; PMID 16442073]
NFATC2: Ser168 [SIGNOR; PMID 11030334]; Ser171 [SIGNOR; PMID 11030334]; Ser172 [SIGNOR; PMID 11030334]; Ser174 [SIGNOR; PMID 11030334]; Ser175 [SIGNOR; PMID 11030334]; Ser177 [SIGNOR; PMID 11030334]; Ser180 [SIGNOR; PMID 11030334]; Ser213 [SIGNOR; PMID 11030334]; Ser217 [SIGNOR; PMID 11030334]; Ser221 [SIGNOR; PMID 11030334]; Ser268 [SIGNOR; PMID 11030334]; Ser274 [SIGNOR; PMID 11030334]; Ser276 [SIGNOR; PMID 11030334]; Ser280 [SIGNOR; PMID 11030334]; Ser326 [SIGNOR; PMID 11030334]
PPP1R1A: Ser67 [SIGNOR; PMID 11278334]

Enzyme: PPP3R1
Protein name: Calcineurin subunit B type 1